HrcA regulon
Oceanicaulis alexandrii HTCC2633, RegPrecise 3

Biological process: Heat shock response
Effector: Heat shock
Regulator family: HrcA
Regulator locus tag: OA2633_10484
Regulog: HrcA - Rhodobacterales
Regulator type: Transcription factor
Regulation mode: repressor
Size: 2 genes in 1 operons
Method: comparative genomics reconstruction; positions are relative to the first gene's start codon

Regulated operons:
Operon groS-groL
  Site: TTAGCAGCCAGGGCAGGAGAGTGCTAA at -94 (score 6.4)
  groS (OA2633_05922): Heat shock protein 60 family co-chaperone GroES
  groL (OA2633_05927): Heat shock protein 60 family chaperone GroEL
